Source: MiMeDB, the Microbial Metabolites Database

## Reactions (main precursor => main product)
Hydrogen Ion => Hydrogen Ion; enzyme: Putative NADH-ubiquinone oxidoreductase MJ0520; found in 106 microbes, among them Methanocaldococcus jannaschii, Lactococcus lactis, Enterococcus faecalis, Bacillus subtilis, Mycoplasma pneumoniae, Mycoplasma genitalium, Streptococcus pyogenes, Thermus thermophilus, Debaryomyces hansenii, Neurospora crassa, Aspergillus nidulans, Podospora anserina, Candida parapsilosis, Schizophyllum commune, Candida maltosa, Ustilago maydis, Rhizopus oryzae, Aspergillus tubingensis, Aspergillus niger, Moniliophthora perniciosa, Talaromyces marneffei, Cryptococcus neoformans, Cryphonectria parasitica, Trichoderma reesei, Yarrowia lipolytica, Candida albicans; source RHEA

Reaction type: Dehydrogenation; Redox reaction